Organism: Synechococcus sp. (strain CC9605)

Sub-pathway: N-acetyl-alpha-D-glucosamine 1-phosphate from alpha-D-glucosamine 6-phosphate (route II)
Step 2 of 2: Bifunctional protein GlmU, gene glmU (Syncc9605_1129), UniProt Q3AKJ8, EC 2.7.7.23, 2.3.1.157
  alpha-D-glucosamine 1-phosphate + acetyl-CoA = N-acetyl-alpha-D-glucosamine 1-phosphate + CoA + H(+) [RHEA:13725]
  N-acetyl-alpha-D-glucosamine 1-phosphate + UTP + H(+) = UDP-N-acetyl-alpha-D-glucosamine + diphosphate [RHEA:13509]
  Cofactors: Mg(2+)
  Location: Cytoplasm
  Evidence for the pathway: by sequence model

Sub-pathway: UDP-N-acetyl-alpha-D-glucosamine from N-acetyl-alpha-D-glucosamine 1-phosphate
Step 1 of 1: Bifunctional protein GlmU, gene glmU (Syncc9605_1129), UniProt Q3AKJ8, EC 2.7.7.23, 2.3.1.157
  alpha-D-glucosamine 1-phosphate + acetyl-CoA = N-acetyl-alpha-D-glucosamine 1-phosphate + CoA + H(+) [RHEA:13725]
  N-acetyl-alpha-D-glucosamine 1-phosphate + UTP + H(+) = UDP-N-acetyl-alpha-D-glucosamine + diphosphate [RHEA:13509]
  Cofactors: Mg(2+)
  Location: Cytoplasm
  Evidence for the pathway: by sequence model

Pathway: UDP-N-acetyl-alpha-D-glucosamine biosynthesis (nucleotide-sugar biosynthesis) in Synechococcus sp. (strain CC9605).
